# Sterol-4-alpha-carboxylate 3-dehydrogenase, decarboxylating (gene NSDHL, UniProt Q15738, HMDBP00264, locus Xq28); also called Protein H105e3

Organism: Homo sapiens
EC: 1.1.1.170
Location: Membrane; Single-pass membrane protein (Potential)
General function: Involved in 3-beta-hydroxy-delta5-steroid dehydrogenase activity
Domains: 3Beta_HSD (PF01073)

## Reactions
A 3-beta-hydroxysteroid-4-alpha-carboxylate + NAD(P)(+) = a 3-oxosteroid + CO(2) + NAD(P)H (experimental data)
4a-Carboxy-4b-methyl-5a-cholesta-8,24-dien-3b-ol + NADP = 3-Keto-4-methylzymosterol + NADPH+Hydrogen Ion + Carbon dioxide (experimental data; R07494)

## Pathways
Alendronate Action Pathway (SMP00095); Atorvastatin Action Pathway (SMP00131); Cerivastatin Action Pathway (SMP00111); CHILD Syndrome (SMP00387); Cholesteryl ester storage disease (SMP00508); Chondrodysplasia Punctata II, X Linked Dominant (CDPX2) (SMP00388); Desmosterolosis (SMP00386); Fluvastatin Action Pathway (SMP00119); Hyper-IgD syndrome (SMP00509); Hypercholesterolemia (SMP00209); Ibandronate Action Pathway (SMP00079); Lovastatin Action Pathway (SMP00099); Lysosomal Acid Lipase Deficiency (Wolman Disease) (SMP00319); Mevalonic aciduria (SMP00510); Pamidronate Action Pathway (SMP00117); Pravastatin Action Pathway (SMP00089); Risedronate Action Pathway (SMP00112); Rosuvastatin Action Pathway (SMP00092); Simvastatin Action Pathway (SMP00082); Smith-Lemli-Opitz Syndrome (SLOS) (SMP00389); Steroid Biosynthesis (SMP00023); Steroid biosynthesis (map00100); Wolman disease (SMP00511); Zoledronate Action Pathway (SMP00107); zymosterol biosynthesis

## Associated metabolites
NAD; NADP; NADPH; Lathosterol; 4a-Carboxy-4b-methyl-5a-cholesta-8,24-dien-3b-ol; Oxygen; NADH; Carbon dioxide; Water; 3-Keto-4-methylzymosterol; 4a-Methylzymosterol-4-carboxylic acid; 5a-Cholesta-8,24-dien-3-one; 3-beta-Hydroxy-4-beta-methyl-5-alpha-cholest-7-ene-4-alpha-carboxylate; Hydrogen Ion

## Gene Ontology
Biological process: cholesterol biosynthetic process; labyrinthine layer blood vessel development; smoothened signaling pathway; hair follicle development
Cellular component: integral to membrane; endoplasmic reticulum membrane; lipid particle
Function: 3-beta-hydroxy-delta5-steroid dehydrogenase activity; steroid dehydrogenase activity, acting on the ch-oh group of donors, nad or nadp as acceptor; steroid dehydrogenase activity; binding; catalytic activity; oxidoreductase activity
Molecular function: nucleotide binding; 3-beta-hydroxy-delta5-steroid dehydrogenase activity; sterol-4-alpha-carboxylate 3-dehydrogenase (decarboxylating) activity
Process: lipid metabolic process; metabolic process; primary metabolic process; steroid biosynthetic process; steroid metabolic process

## References
PMID 15489334, PMID 10854409, PMID 8828036, PMID 10710235